DEEKEN_BL_UP
Arabidopsis thaliana, PlantGSEA

Induced-BL_list (Table  S5 PubmedID:18485061)

Collection: Literature

Genes (38):
- PSAO (photosystem I subunit O)
- PSAE-1 (Photosystem I reaction centre subunit IV / PsaE protein)
- CAB2 (chlorophyll A/B-binding protein 2)
- AT1G74730 (transmembrane protein, putative (DUF1118))
- RAP2.6 (uncharacterized protein)
- AT1G73650 (3-oxo-5-alpha-steroid 4-dehydrogenase (DUF1295))
- LHCA1 (chlorophyll a-b binding protein 6)
- LHB1B1 (light-harvesting chlorophyll-protein complex II subunit B1)
- GER1 (GDP-4-keto-6-deoxymannose-3,5-epimerase-4-reductase 1)
- AT1G51110 (Plastid-lipid associated protein PAP / fibrillin family protein)
- SDR1 (NAD(P)-binding Rossmann-fold superfamily protein)
- AT3G47070 (thylakoid soluble phosphoprotein)
- DIR1 (Bifunctional inhibitor/lipid-transfer protein/seed storage 2S albumin superfamily protein)
- PKS1 (phytochrome kinase substrate 1)
- MLP423 (MLP-like protein 423)
- PSAK (photosystem I subunit K)
- XTH6 (xyloglucan endotransglucosylase/hydrolase 6)
- LHCB2.2 (photosystem II light harvesting complex protein 2.2)
- CDSP32 (chloroplastic drought-induced stress protein of 32 kD)
- AT3G44450 (uncharacterized protein)
- LHCB3 (light-harvesting chlorophyll B-binding protein 3)
- FAO3 (fatty alcohol oxidase 3)
- LHCB6 (light harvesting complex photosystem II subunit 6)
- FD1 (ferredoxin 1)
- LHB1B2 (photosystem II light harvesting complex protein B1B2)
- SCO1 (Translation elongation factor EFG/EF2 protein)
- PSBTN (photosystem II subunit T)
- THI1 (thiazole biosynthetic enzyme, chloroplast (ARA6) (THI1) (THI4))
- LHCB2.1 (photosystem II light harvesting complex protein 2.1)
- LZF1 (light-regulated zinc finger protein 1)
- GUN5 (magnesium-chelatase subunit chlH, chloroplast, putative / Mg-protoporphyrin IX chelatase, putative (CHLH))
- PSAH2 (photosystem I subunit H2)
- PSAD-1 (photosystem I subunit D-1)
- FBA1 (fructose-bisphosphate aldolase 1)
- CaS (calcium sensing receptor)
- LHCA4 (light-harvesting chlorophyll-protein complex I subunit A4)
- CAB3 (chlorophyll A/B binding protein 3)
- RPT2 (Phototropic-responsive NPH3 family protein)
